NAA38: innate immunity interactions
Curated in InnateDB. Organism: Homo sapiens.

PHF11 physically associates with LSM8 (NAA38) (physical association). two hybrid array, PMID 21988832